Fatty acid biosynthesis in Hydrogenovibrio crunogenus (strain DSM 25203 / XCL-2) (Thiomicrospira crunogena)

Class: Lipid metabolism

Member: Acyl carrier protein, gene acpP (Tcr_0713), UniProt Q31HR4
  Location: Cytoplasm
  Function: Carrier of the growing fatty acid chain in fatty acid biosynthesis.
  Evidence for the pathway: by sequence model
Member: 3-hydroxydecanoyl-[acyl-carrier-protein] dehydratase, gene fabA (Tcr_1946), UniProt Q31E87, EC 4.2.1.59, 5.3.3.14
  a (3R)-hydroxyacyl-[ACP] = a (2E)-enoyl-[ACP] + H2O [RHEA:13097]
  (3R)-hydroxydecanoyl-[ACP] = (2E)-decenoyl-[ACP] + H2O [RHEA:41860]
  (2E)-decenoyl-[ACP] = (3Z)-decenoyl-[ACP] [RHEA:23568]
  Location: Cytoplasm
  Function: Necessary for the introduction of cis unsaturation into fatty acids. Catalyzes the dehydration of (3R)-3-hydroxydecanoyl-ACP to E-(2)-decenoyl-ACP and then its isomerization to Z-(3)-decenoyl-ACP. Can catalyze the dehydratase reaction for beta-hydroxyacyl-ACPs with saturated chain lengths up to 16:0, being most active on intermediate chain length.
  Evidence for the pathway: by sequence model
